# Apocytochrome c
KEGG compound C02248

Properties
- Formula: (C4H6N2O2SR2)2

Reactions
- Cytochrome c <=> Apocytochrome c + Heme (R02480, EC 4.4.1.17)

Comment
- Generic compound in reaction hierarchy

Cross-references
- PubChem: 5311
- ChEBI: 15697
